# CPOX deficiency
KEGG variant 1371v1, Homo sapiens
Type: 
Gene: CPOX  coproporphyrinogen oxidase

Variations
  mutations; OmimVar: 612732

References
  Lamoril J et al. Characterization of mutations in the CPO gene in British patients demonstrates absence of genotype-phenotype correlation and identifies relationship between hereditary coproporphyria and harderoporphyria. Am J Hum Genet 68:1130-8 (2001) doi:10.1086/320118
